Bucladesine
Mesocricetus auratus, Comparative Toxicogenomics Database, MeSH D003994

Bucladesine results in increased secretion of protein:
- INS1 (PMID 16837018)

Interactions in context:
- [Bucladesine co-treated with Sodium] results in increased secretion of INS1 protein (PMID 16837018)
- triphenyltin chloride inhibits the reaction [[Bucladesine co-treated with Sodium] results in increased secretion of INS1 protein] (PMID 16837018)
- triphenyltin chloride inhibits the reaction [Bucladesine results in increased secretion of INS1 protein] (PMID 16837018)
